Cross-talks between tumor and immune cells determining chemo-immune-resistance
ERK is a Pivotal Player of Chemo-Immune-Resistance in Cancer. Iris C. Salaroglio, et al. Int J Mol Sci. 2019 May;20(10):2505. PMC6566596, Figure 4

Cross-talks between tumor and immune cells determining chemo-immune-resistance. Chemotherapy and immune cells, e.g., T-helper 17 (Th17) cells producing IL-17 and M2-polarized macrophages producing colony stimulating factor-1, activate the RAS/RAF/MEK/ERK pathway in tumor cells, leading to the up-regulation of the Bcl-2 proteins that promote chemoresistance by reducing apoptosis. Moreover, in response to chemotherapy, resistant tumors activate the RAS/RAF/MEK/ERK axis that: (i) up-regulates P-glycoprotein (Pgp), a drug efflux transporter and an inhibitor of the calreticulin (CRT)-triggered phagocytosis by dendritic cells (DCs), avoiding the establishment of a durable adaptive immune response mediated by CD8+ T-cells; (ii) promotes the secretion of kynurenine that expands the immune-suppressive T-regulatory (Treg) cells; (iii) up-regulates the immune-checkpoint ligand programmed death-1 ligand (PD-1L) that expands PD-1 rich/anergic CD4+ and CD8+ T-cells; (iv) down-regulates the surface protein NKG2D, preventing the cytotoxic activity of natural killer (NK) cells. Chemo-immune-resistance is sustained by either chemotherapy or immune cell-induced mechanisms, all converging on an increased ERK activation. Green arrows: decreased pathways (thin arrows) and events (thick arrows); red arrow: increased pathways (thin arrows) and events (thick arrows).

Automatic matches of the figure's words to Homo sapiens gene names (unchecked): PGP, CD4, TF
